Pathway: L-histidine degradation into L-glutamate
Organism: Geobacillus thermodenitrificans (strain NG80-2)

Class: Amino-acid degradation

Sub-pathway: N-formimidoyl-L-glutamate from L-histidine
Step 1 of 3: Histidine ammonia-lyase, gene hutH (GTNG_0362), UniProt A4IK90, EC 4.3.1.3
  L-histidine = trans-urocanate + NH4(+) [RHEA:21232]
  Location: Cytoplasm
  Evidence for the pathway: by sequence model
Step 3 of 3: Imidazolonepropionase, gene hutI (GTNG_1226), UniProt A4IMP4, EC 3.5.2.7
  4-imidazolone-5-propanoate + H2O = N-formimidoyl-L-glutamate [RHEA:23660]
  Cofactors: Zn(2+), Fe(3+)
  Location: Cytoplasm
  Function: Catalyzes the hydrolytic cleavage of the carbon-nitrogen bond in imidazolone-5-propanoate to yield N-formimidoyl-L-glutamate. It is the third step in the universal histidine degradation pathway.
  Evidence for the pathway: by sequence model

Sub-pathway: L-glutamate from N-formimidoyl-L-glutamate (hydrolase route)
Step 1 of 1: Formimidoylglutamase, gene hutG (GTNG_1223), UniProt A4IMP1, EC 3.5.3.8
  N-formimidoyl-L-glutamate + H2O = formamide + L-glutamate [RHEA:22492]
  Cofactors: Mn(2+)
  Evidence for the pathway: by sequence model
